EFNB2
Organism: Homo sapiens

Complexes listed under this subunit:
- EFNB2, EPHB4 [PDB; PDB:2hle]
- EFNB2, EPHA4 [PDB; PDB:2wo2, PDB:3gxu]